# mmu-miR-199b-5p

Organism: Mus musculus
Source: miRTarBase
Content: experimentally tested microRNA to target interactions; genes are those of the organism named

Repressed targets with strong evidence (4):
- Acan (aggrecan): Immunohistochemistry (IHC), Luciferase reporter assay, Microarray, qRT-PCR, Western blotting; PMID 32870569
- Col2a1 (collagen, type II, alpha 1): Immunohistochemistry (IHC), Luciferase reporter assay, Microarray, qRT-PCR, Western blotting; PMID 32870569
- Jag1 (jagged 1): Immunohistochemistry (IHC), Luciferase reporter assay, Microarray, qRT-PCR, Western blotting; PMID 32870569
- Sox9 (SRY (sex determining region Y)-box 9): Immunohistochemistry (IHC), Luciferase reporter assay, Microarray, qRT-PCR, Western blotting; PMID 32870569
